Ceramide signaling pathway
Source: NCI Pathway Interaction Database, through Pathway Commons. Organism: Homo sapiens.
These relations were computed from reaction records, so a cited paper may support only one of the underlying steps.

Relations between its molecules:
- glutathione affects SMPD3 [PMID 9488730, 10026132, 14670935].
- Ceramide affects AKT1 [PMID 11723139]; BAD, CTSD, PRKCZ, RB1; BAX [PMID 10438487, 14963330]; BID [PMID 14739942]; KSR1 [PMID 9094715]; MAP3K1 [PMID 7600581, 7600582, 7992057, 8910292, 9305638, 9487126 and 9 more]; MAPK3, PRKCD [PMID 11350735]; MAPK8 [PMID 8702918, 8878481, 9362518, 10318845, 10748139, 10962008 and 21 more]; PRKRA [PMID 11148216].
- GD3 affects BAX [PMID 10438487, 14963330].
- GTP affects MAP3K1 [PMID 7600581, 7600582, 7992057, 8910292, 9305638, 9487126 and 9 more].
- BAD changes the state of AIFM1 [PMID 12486111]; CYCS [PMID 9873064, 10809769, 12376548].
- BAX changes the state of AIFM1 [PMID 12486111]; CYCS [PMID 9873064, 10809769, 12376548, 12660240, 12941691, 16200196].
- BCL2 changes the state of AIFM1; CYCS [PMID 9873064, 15735709, 17200714, 21160028].
- BID changes the state of CYCS [PMID 9873064, 10809769, 12376548].
- BIRC3 changes the state of BID [PMID 14739942]; CASP8 [PMID 8681376, 8681377, 9184224, 9311998, 10783243, 10894160 and 12 more]; FADD [PMID 7538908, 8521815, 8681376, 8681377, 9184224, 10894163 and 5 more]; SMPD1 [PMID 14689449, 15881228]; SMPD3 [PMID 9488730, 10026132, 14670935].
- CHUK changes the state of NFKB1 [PMID 7739562, 7878466, 8601309, 9135156, 9150141, 9252186 and 40 more]; NFKBIA [PMID 7479976, 7739562, 7796813, 7878466, 8550590, 8601309 and 145 more]; RELA [PMID 7739562, 7878466, 8601309, 9135156, 9150141, 9252186 and 199 more].
- CRADD changes the state of BID [PMID 14739942]; CASP8 [PMID 8681376, 8681377]; MAP4K4; SMPD1 [PMID 14689449, 15881228]; SMPD3 [PMID 9488730, 10026132, 14670935].
- CTSD changes the state of BID [PMID 14739942].
- EGF changes the state of BAD, RB1 [PMID 1313189, 7523573, 10200443, 10395296, 11031259, 11777929 and 5 more]; BAX [PMID 1313189, 7523573, 10200443, 10395296, 10438487, 11031259 and 8 more]; CTSD [PMID 1313189, 7523573, 10200443, 10395296, 10508159, 11031259 and 6 more]; KSR1 [PMID 1313189, 7523573, 9094715, 10200443, 10395296, 11031259 and 6 more]; MAP3K1 [PMID 1313189, 7523573, 7600581, 7600582, 7992057, 8910292 and 20 more]; MAPK10, MAPK8, MAPK9 [PMID 1313189, 7523573, 8878481, 9362518, 10200443, 10318845 and 29 more]; MAPK3 [PMID 1313189, 7523573, 10200443, 10395296, 11031259, 11350735 and 11 more]; PRKCD [PMID 1313189, 7523573, 10200443, 10395296, 11031259, 11350735 and 6 more]; PRKCZ [PMID 1313189, 7523573, 10200443, 10395296, 11031259, 11777929 and 6 more]; PRKRA [PMID 1313189, 7523573, 10200443, 10395296, 11031259, 11148216 and 6 more].
- EIF2AK2 changes the state of EIF2A [PMID 16431927].
- KSR1 changes the state of RAF1 [PMID 1990291, 7477354, 7760835, 8180183, 8332195, 8503013 and 31 more].
- MADD changes the state of BID [PMID 14739942]; SMPD1 [PMID 14689449, 15881228]; SMPD3 [PMID 9488730, 10026132, 14670935].
- MAP2K1 changes the state of MAPK1 [PMID 1330321, 1381507, 3287375, 7559390, 7651428, 7898932 and 983 more]; MAPK3 [PMID 1330321, 1381507, 1835084, 3287375, 7535768, 7559390 and 1109 more].
- MAP2K2 changes the state of MAPK1 [PMID 1330321, 1381507, 3287375, 7559390, 7651428, 7898932 and 154 more]; MAPK3 [PMID 1330321, 1381507, 1835084, 3287375, 7535768, 7559390 and 1099 more].
- MAP2K4 changes the state of MAPK8 [PMID 7600581, 7600582, 7652575, 7839144, 7992057, 8137421 and 302 more].
- MAP3K1 changes the state of MAP2K4 [PMID 7600582, 7855889, 7992057, 7997270, 8631303, 8910292 and 21 more].
- MAP4K4 changes the state of CHUK.
- NSMAF changes the state of SMPD1 [PMID 14689449, 15881228]; SMPD3 [PMID 9488730, 10026132, 14670935].
- PAWR changes the state of NFKB1, NFKBIA, RELA.
- PDGFA changes the state of SPHK2.
- PRKCZ changes the state of AKT1 [PMID 11723139, 11748077, 13678960, 15884057, 15996891, 16236484 and 1 more]; NFKB1 [PMID 10356400, 11684013]; NFKBIA; RELA [PMID 10356400, 11684013, 12881425, 15210811, 18025230, 19751727 and 11 more].
- PRKRA changes the state of EIF2AK2 [PMID 7519779, 7545299, 8576179, 11134010, 16179259, 17196820 and 1 more].
- RAF1 changes the state of MAP2K1 [PMID 1330321, 7565670, 7565795, 7706312, 7731720, 7731726 and 200 more]; MAP2K2 [PMID 7565670, 7565795, 7706312, 7731720, 7760801, 7760835 and 78 more].
- RIPK1 changes the state of BID [PMID 14739942, 21362627]; CASP8 [PMID 8681376, 8681377, 9311998, 10783243, 10894160, 10894161 and 18 more]; MAP4K4; SMPD1 [PMID 14689449, 15881228]; SMPD3 [PMID 9488730, 10026132, 14670935].
- SMPD1 changes the state of BAD, RB1 [PMID 1313189, 7523573, 10200443, 11031259, 11777929, 16636669]; BAX [PMID 1313189, 7523573, 10200443, 10438487, 11031259, 11777929 and 2 more]; CTSD [PMID 1313189, 7523573, 10200443, 10508159, 11031259, 11777929 and 1 more]; KSR1 [PMID 1313189, 7523573, 9094715, 10200443, 11031259, 11777929 and 1 more]; MAP3K1 [PMID 1313189, 7523573, 7600581, 7600582, 7992057, 8910292 and 15 more]; MAPK10, MAPK8, MAPK9 [PMID 1313189, 7523573, 8878481, 9362518, 10200443, 10318845 and 24 more]; MAPK3 [PMID 1313189, 7523573, 10200443, 11031259, 11350735, 11777929 and 1 more]; PRKCD [PMID 1313189, 7523573, 7935392, 8319594, 10200443, 10330161 and 9 more]; PRKCZ [PMID 1313189, 7523573, 10200443, 11031259, 11777929, 15901738 and 1 more]; PRKRA [PMID 1313189, 7523573, 10200443, 11031259, 11148216, 11777929 and 1 more].
- SMPD2 changes the state of BAD, RB1 [PMID 1313189, 7523573, 10200443, 11031259, 11777929, 16636669]; BAX [PMID 1313189, 7523573, 10200443, 10438487, 11031259, 11777929 and 2 more]; CTSD [PMID 1313189, 7523573, 10200443, 10508159, 11031259, 11777929 and 1 more]; KSR1 [PMID 1313189, 7523573, 9094715, 10200443, 11031259, 11777929 and 1 more]; MAP3K1 [PMID 1313189, 7523573, 7600581, 7600582, 7992057, 8910292 and 15 more]; MAPK10, MAPK8, MAPK9 [PMID 1313189, 7523573, 8878481, 9362518, 10200443, 10318845 and 24 more]; MAPK3, PRKCD [PMID 1313189, 7523573, 10200443, 11031259, 11350735, 11777929 and 1 more]; PRKCZ [PMID 1313189, 7523573, 10200443, 11031259, 11777929, 15901738 and 1 more]; PRKRA [PMID 1313189, 7523573, 10200443, 11031259, 11148216, 11777929 and 1 more].
- SMPD3 changes the state of BAD, RB1 [PMID 10395296, 12154098, 12566438, 12866359, 15051724]; BAX [PMID 10395296, 10438487, 12154098, 12566438, 12866359, 14963330 and 1 more]; CTSD [PMID 10395296, 10508159, 12154098, 12566438, 12866359, 15051724]; KSR1 [PMID 9094715, 10395296, 12154098, 12566438, 12866359, 15051724]; MAP3K1 [PMID 7600581, 7600582, 7992057, 8910292, 9305638, 9487126 and 14 more]; MAPK10, MAPK8, MAPK9 [PMID 8878481, 9362518, 10318845, 10395296, 10748139, 11279271 and 24 more]; MAPK3, PRKCD [PMID 10395296, 11350735, 12154098, 12566438, 12866359, 15051724]; PRKCZ [PMID 10395296, 12154098, 12566438, 12866359, 15051724, 15901738]; PRKRA [PMID 10395296, 11148216, 12154098, 12566438, 12866359, 15051724].
- SPHK2 changes the state of S1PR1.
- TNF changes the state of BID [PMID 7532385, 7534305, 7956951, 9176145, 9374527, 9535218 and 78 more]; CASP8 [PMID 8681376, 8681377, 9311998, 9501089, 9535218, 10783243 and 16 more]; FADD [PMID 8681376, 8681377]; MAP4K4 [PMID 9405407, 9712898]; SMPD1 [PMID 7523573, 7923351, 9321399, 10026132, 10187805, 10200443 and 3 more]; SMPD3 [PMID 9488730, 10026132, 14670935].
- TNFRSF1A changes the state of BID [PMID 14739942]; CASP8 [PMID 8681376, 8681377, 9311998, 9501089, 10783243, 10894160 and 8 more]; FADD [PMID 8681376, 8681377]; MAP4K4 [PMID 9405407, 9712898]; SMPD1 [PMID 7523573, 7923351, 9321399, 10026132, 10187805, 10200443 and 3 more]; SMPD3 [PMID 9488730, 10026132, 14670935].
- Each of TRADD, TRAF2 changes the state of BID [PMID 14739942]; CASP8 [PMID 8681376, 8681377, 9311998, 9501089, 10783243, 10894160 and 8 more]; MAP4K4 [PMID 9405407, 9712898]; SMPD1 [PMID 7523573, 7923351, 9321399, 10026132, 10187805, 10200443 and 3 more]; SMPD3 [PMID 9488730, 10026132, 14670935].
- Each of BIRC3, CRADD, MADD, TNF, TNFRSF1A controls phosphorylation of CASP8, FADD [PMID 8681376, 8681377]; MAP4K4.
- Each of FADD, MAP4K4 controls phosphorylation of MAP3K1 [PMID 7600581, 7600582, 7992057, 8910292, 9305638, 9487126 and 9 more].
- KSR1 controls phosphorylation of RAF1 [PMID 1990291, 7477354, 7760835, 8180183, 8332195, 8503013 and 13 more].
- MAP2K1 controls phosphorylation of MAPK1 [PMID 1330321, 1381507, 7559390, 7651428, 7898932, 7992057 and 938 more]; MAPK3 [PMID 1330321, 1381507, 1835084, 7535768, 7559390, 7651428 and 1060 more].
- MAP2K2 controls phosphorylation of MAPK1 [PMID 1330321, 1381507, 7559390, 7651428, 7898932, 7992057 and 110 more]; MAPK3 [PMID 1330321, 1381507, 1835084, 7535768, 7559390, 7651428 and 1059 more].
- MAP2K4 controls phosphorylation of MAPK8 [PMID 7600581, 7600582, 7652575, 7839144, 7992057, 8137421 and 301 more].
- MAP3K1 controls phosphorylation of MAP2K4 [PMID 7600582, 7855889, 7992057, 7997270, 8631303, 8910292 and 21 more].
- Each of NFKB1, RELA controls phosphorylation of CASP8.
- PRKCZ controls phosphorylation of MAPK8 [PMID 8702918, 10962008, 17646398, 18667433].
- RAF1 controls phosphorylation of MAP2K1 [PMID 1330321, 7706312, 7731720, 7731726, 7760835, 7898932 and 163 more]; MAP2K2 [PMID 7706312, 7731720, 7760835, 7898932, 8223433, 8607979 and 39 more].
- RIPK1 controls phosphorylation of CASP8, FADD [PMID 8681376, 8681377]; MAP3K1 [PMID 7600581, 7600582, 7992057, 8910292, 9305638, 9487126 and 10 more]; MAP4K4.
- Each of TRADD, TRAF2 controls phosphorylation of CASP8, FADD [PMID 8681376, 8681377]; MAP3K1 [PMID 7600581, 7600582, 7992057, 8910292, 9305638, 9487126 and 9 more]; MAP4K4.
- Each of ASAH1, PDGFA catalyses a step that precedes the step catalysed by SPHK2.
- EGF catalyses a step that precedes the step catalysed by ASAH1, PDGFA [PMID 1313189, 7523573, 10200443, 10395296, 11031259, 11777929 and 5 more]; SMPD1 [PMID 1313189, 7523573, 10200443, 10395296, 11031259, 11777929 and 6 more].
- SMPD1 catalyses a step that precedes the step catalysed by ASAH1 [PMID 1313189, 1718266, 1740330, 1840600, 7523573, 7744740 and 9 more]; EGF [PMID 1313189, 7523573, 10200443, 10395296, 11031259, 11777929 and 6 more]; PDGFA [PMID 1313189, 7523573, 10200443, 11031259, 11777929, 16636669]; SMPD2 [PMID 1313189, 7523573, 10200443, 11031259, 11777929, 15271800 and 1 more]; SMPD3 [PMID 10395296, 12154098, 12566438, 12866359, 15051724, 15271800].
- SMPD2 catalyses a step that precedes the step catalysed by ASAH1, PDGFA [PMID 1313189, 7523573, 10200443, 11031259, 11777929, 16636669]; SMPD1 [PMID 1313189, 7523573, 10200443, 11031259, 11777929, 15271800 and 1 more].
- SMPD3 catalyses a step that precedes the step catalysed by ASAH1 [PMID 8955159, 10395296, 10823942, 12154098, 12566438, 12866359 and 1 more]; PDGFA [PMID 10395296, 12154098, 12566438, 12866359, 15051724]; SMPD1 [PMID 10395296, 12154098, 12566438, 12866359, 15051724, 15271800].
- Ceramide is consumed under control of ASAH1, PDGFA.
- sphingosine is consumed under control of SPHK2.
- Ceramide is used to produce sphingosine.
- sphingosine is used to produce sphingosine 1-phosphate [PMID 8413613, 10463951, 12531554, 16520486, 16584625, 16996023].
- Each of ASAH1, PDGFA controls production of sphingosine.
- EGF controls production of Ceramide [PMID 1313189, 7523573, 10200443, 10395296, 11031259, 11777929 and 5 more]; PHOSPHOCHOLINE [PMID 10395296, 12154098, 12566438, 12866359, 15051724].
- Each of SMPD1, SMPD2 controls production of Ceramide [PMID 1313189, 7523573, 10200443, 11031259, 11777929, 16636669].
- SMPD3 controls production of Ceramide, PHOSPHOCHOLINE [PMID 10395296, 12154098, 12566438, 12866359, 15051724].
- SPHK2 controls production of sphingosine 1-phosphate.
- Found in complexes with one another: BIRC3, CRADD, MADD, RIPK1, TNF, TNFRSF1A, TRADD, TRAF2 [PMID 8612133, 8943045, 12796506, 16537970, 20005846].
- Found in complexes with one another: BAG4, TNF, TNFRSF1A.
- Found in complexes with one another: NSMAF, TNF, TNFRSF1A.
- Found in complexes with one another: NFKB1, NFKBIA, RELA [PMID 9135156, 9556555, 9738011, 9751059, 11973130, 12620219 and 6 more].
- Found in complexes with one another: CASP8, FADD [PMID 9501089, 11717445, 14681455, 15383280, 15746428, 18635548 and 4 more].
- Found in complexes with one another: MAPK3, PRKCD.
- Found in complexes with one another: PAWR, PRKCZ.

Genes (51): AIFM1, AKT1, ASAH1, BAD, BAG4, BAX, BCL2, BID, BIRC3, CASP8, CHUK, CRADD, CTSD, CYCS, EGF, EIF2A, EIF2AK2, FADD, KSR1, MADD, MAP2K1, MAP2K2, MAP2K4, MAP3K1, MAP4K4, MAPK1, MAPK10, MAPK3, MAPK8, MAPK9, NFKB1, NFKBIA, NSMAF, PAWR, PDGFA, PRKCD, PRKCZ, PRKRA, RAF1, RB1, RELA, RIPK1, S1PR1, SMPD1, SMPD2, SMPD3, SPHK2, TNF, TNFRSF1A, TRADD, TRAF2
Small molecules (7): Ceramide; GD3; GTP; PHOSPHOCHOLINE; glutathione; sphingosine; sphingosine 1-phosphate